RDH11: innate immunity interactions
Curated in InnateDB. Organism: Homo sapiens.

ISG15 interacts with RDH11 (physical association). affinity chromatography technology, PMID 16009940; unspecified method, epithelial cell, cervical cancer cell line, PMID 16009940